# PPM1H (protein phosphatase, Mg2+/Mn2+ dependent 1H)

Organism: Homo sapiens
Source: DEPOD

Protein substrates and sites (2):
- CDKN1B (cyclin dependent kinase inhibitor 1B): Thr-187 GSVEQtPKKPG (in vitro and in vivo); PMID 22586611
- CSE1L (chromosome segregation 1 like): (in vitro and in vivo); PMID 18059182
